Reaction: (R)-mevalonate + ATP = H(+) + ADP + (R)-5-phosphomevalonate
Mass and charge balanced.
Compounds:
- (R)-mevalonate (MNXM1105057; chebi:36464), C6H11O4, charge -1, SMILES C[C@@](O)(CCO)CC(=O)[O-]
- ATP (MNXM3; chebi:30616), C10H12N5O13P3, charge -4, SMILES NC1=NC=NC2=C1N=CN2[C@@H]1O[C@H](COP(=O)([O-])OP(=O)([O-])OP(=O)([O-])[O-])[C@@H](O)[C@H]1O
- H(+) (MNXM1; mnx:PROTON), H, charge 1, SMILES [H+]
- ADP (MNXM40333; chebi:456216), C10H12N5O10P2, charge -3, SMILES NC1=NC=NC2=C1N=CN2[C@@H]1O[C@H](COP(=O)([O-])OP(=O)([O-])[O-])[C@@H](O)[C@H]1O
- (R)-5-phosphomevalonate (MNXM738283; chebi:58146), C6H10O7P, charge -3, SMILES C[C@@](O)(CCOP(=O)([O-])[O-])CC(=O)[O-]

The same reaction in each source database:
- BiGG: ADP C10H12N5O10P2 + H+ + R  5 Phosphomevalonate C6H10O7P = ATP C10H12N5O13P3 + R  Mevalonate C6H11O4
- BiGG: ADP C10H12N5O10P2 + R  5 Phosphomevalonate C6H10O7P = ATP C10H12N5O13P3 + R  Mevalonate C6H11O4
- KEGG: ATP + (R)-Mevalonate <=> ADP + (R)-5-Phosphomevalonate
- MetaCyc: (R)-mevalonate + ATP <=> H+ + (R)-5-phosphomevalonate + ADP
- Rhea: (R)-mevalonate + ATP = (R)-5-phosphomevalonate + ADP + H(+)
- SABIO-RK: ATP + (R)-Mevalonate = ADP + (R)-5-Phosphomevalonate
- ModelSEED: ATP + Mevalonic acid = ADP + H+ + 5-phosphomevalonate
- VMH: ATP + (R)-mevalonate => h + ADP + (R)-5-phosphonatomevalonate(3-)

Names: Mevalonate kinase atp; Mevalonate kinase (atp); ATP:(R)-mevalonate 5-phosphotransferase; ATP:mevalonate 5-phosphotransferase; MVA kinase; R02245; mevalonate 5-phosphotransferase; mevalonate kinase; mevalonate kinase (atp); mevalonate kinase (phosphorylating); mevalonate phosphokinase; mevalonic acid kinase; mevalonic kinase; MEVALONATE-KINASE-RXN.x
EC numbers: 2.7.1.36 (mevalonate kinase)
Source identifiers: BiGG MEVK1, BiGG MEVK1_1, BiGG MEVK1x, KEGG R02245, MetaCyc MEVALONATE-KINASE-RXN, Rhea 17065, SABIO-RK 2215, ModelSEED rxn01607, ModelSEED rxn20204, VMH MEVK1c, VMH MEVK1x
MetaNetX MNXR145601
